Zhuang2011 - Ecoli FBA with membrane economics (BioModels MODEL1105030000): genome-scale metabolic model of Escherichia coli
Publication: PMID 21694717
Zhuang2011 - Ecoli FBA with membrane economics
Genome-scale metabolic model of Escherichia coli able to simulate respiro-fermentation.
This model is described in the article:
Economics of membrane occupancy and respiro-fermentation.
Zhuang K, Vemuri GN, Mahadevan R
Molecular Systems Biology. 2011; 7:500
The simultaneous utilization of efficient respiration and inefficient fermentation even in the presence of abundant oxygen is a puzzling phenomenon commonly observed in bacteria, yeasts, and cancer cells. Despite extensive research, the biochemical basis for this phenomenon remains obscure. We hypothesize that the outcome of a competition for membrane space between glucose transporters and respiratory chain (which we refer to as economics of membrane occupancy) proteins influences respiration and fermentation. By incorporating a sole constraint based on this concept in the genome-scale metabolic model of Escherichia coli, we were able to simulate respiro-fermentation. Further analysis of the impact of this constraint revealed differential utilization of the cytochromes and faster glucose uptake under anaerobic conditions than under aerobic conditions. Based on these simulations, we propose that bacterial cells manage the composition of their cytoplasmic membrane to maintain optimal ATP production by switching between oxidative and substrate-level phosphorylation. These results suggest that the membrane occupancy constraint may be a fundamental governing constraint of cellular metabolism and physiology, and establishes a direct link between cell morphology and physiology.

The model has 2378 reactions, 1669 metabolites and 1233 genes. Metabolites by compartment: cytoplasm 951, periplasm 418, extracellular 300.

Subsystems (reactions, genes):
- Transport Inner Membrane: 307, 232
- Exchange: 304, 0
- Transport Outer Membrane Porin: 247, 4
- Glycerophospholipid Metabolism: 225, 20
- Alternate Carbon Metabolism: 182, 161
- Cofactor and Prosthetic Group Biosynthesis: 162, 139
- Cell Envelope Biosynthesis: 134, 53
- Nucleotide Salvage Pathway: 131, 67
- Inorganic Ion Transport and Metabolism: 105, 74
- Lipopolysaccharide Biosynthesis Recycling: 68, 47
- Arginine and Proline Metabolism: 44, 39
- Membrane Lipid Metabolism: 42, 15
- Oxidative Phosphorylation: 42, 67
- Transport Outer Membrane: 39, 25
- Murein Recycling: 38, 28
- Unassigned: 25, 32
- Purine and Pyrimidine Biosynthesis: 24, 22
- Tyrosine Tryptophan and Phenylalanine Metabolism: 22, 24
- GlycolysisGluconeogenesis: 22, 32
- tRNA Charging: 20, 22
- Threonine and Lysine Metabolism: 18, 19
- Valine Leucine and Isoleucine Metabolism: 15, 16
- Murein Biosynthesis: 15, 9
- Methionine Metabolism: 14, 14
- Glycine and Serine Metabolism: 14, 15
- Nitrogen Metabolism: 13, 16
- Citric Acid Cycle: 13, 22
- Cysteine Metabolism: 13, 24
- Alanine and Aspartate Metabolism: 10, 11
- Histidine Metabolism: 10, 9
- Pentose Phosphate Pathway: 10, 13
- Pyruvate Metabolism: 9, 36
- Methylglyoxal Metabolism: 8, 8
- Anaplerotic Reactions: 8, 10
- Folate Metabolism: 6, 8
- Reactions with no subsystem: 6, 0
- Glutamate Metabolism: 4, 7
- Glyoxylate Metabolism: 4, 4
- Glutamate metabolism: 2, 4
- tRNA charging: 2, 2
- Exchange and demand reactions: 1, 0

Biomass reaction E coli biomass objective function iAF1260   core  with 5981 GAM estimate: 0.000223 10-Formyltetrahydrofolate [cytoplasm] + 0.000223 2-Octaprenyl-6-hydroxyphenol [cytoplasm] + 0.5137 L-Alanine [cytoplasm] + 0.000223 S-Adenosyl-L-methionine [cytoplasm] + 0.2958 L-Arginine [cytoplasm] + 0.2411 L-Asparagine [cytoplasm] + 0.2411 L-Aspartate [cytoplasm] + 50.988 ATP [cytoplasm] + 0.004737 Calcium [cytoplasm] + 0.004737 Chloride [cytoplasm] + 0.000576 Coenzyme-A [cytoplasm] + 0.003158 Co2 [cytoplasm] + 0.1335 CTP [cytoplasm] + 0.003158 Cu2 [cytoplasm] + 0.09158 L-Cysteine [cytoplasm] + 0.02617 dATP [cytoplasm] + 0.02702 dCTP [cytoplasm] + 0.02702 dGTP [cytoplasm] + 0.02617 dTTP [cytoplasm] + 0.000223 Flavin-adenine-dinucleotide-oxidized [cytoplasm] + 0.007106 Fe2 [cytoplasm] + 0.007106 Fe3 [cytoplasm] + 0.2632 L-Glutamine [cytoplasm] + 0.2632 L-Glutamate [cytoplasm] + 0.6126 Glycine [cytoplasm] + 0.2151 GTP [cytoplasm] + 47.172 H2O [cytoplasm] + 0.09474 L-Histidine [cytoplasm] + 0.2905 L-Isoleucine [cytoplasm] + 0.1776 potassium [cytoplasm] + 0.01945 KDO-2-lipid-IV-A [extracellular] + 0.4505 L-Leucine [cytoplasm] + 0.3432 L-Lysine [cytoplasm] + 0.1537 L-Methionine [cytoplasm] + 0.007895 magnesium [cytoplasm] + 0.000223 5-10-Methylenetetrahydrofolate [cytoplasm] + 0.003158 Mn2 [cytoplasm] + 0.003158 Molybdate-MoO4 [cytoplasm] + 0.01389 two-disacharide-linked-murein-units-pentapeptide-crosslinked-tetrapeptide-A2pm-D-ala--middle-of-chain [periplasm] + 0.001831 Nicotinamide-adenine-dinucleotide [cytoplasm] + 0.000447 Nicotinamide-adenine-dinucleotide-phosphate [cytoplasm] + 0.011843 Ammonium [cytoplasm] + 0.02233 phosphatidylethanolamine-dihexadecanoyl-n-C160 [cytoplasm] + 0.04148 phosphatidylethanolamine-dihexadecanoyl-n-C160 [periplasm] + 0.02632 phosphatidylethanolamine-dihexadec-9enoyl-n-C161 [cytoplasm] + 0.04889 phosphatidylethanolamine-dihexadec-9enoyl-n-C161 [periplasm] + 0.1759 L-Phenylalanine [cytoplasm] + 0.000223 Protoheme [cytoplasm] + 0.2211 L-Proline [cytoplasm] + 0.000223 Pyridoxal-5-phosphate [cytoplasm] + 0.000223 Riboflavin [cytoplasm] + 0.2158 L-Serine [cytoplasm] + 0.000223 Siroheme [cytoplasm] + 0.003948 Sulfate [cytoplasm] + 0.000223 5-6-7-8-Tetrahydrofolate [cytoplasm] + 0.000223 Thiamine-diphosphate [cytoplasm] + 0.2537 L-Threonine [cytoplasm] + 0.05684 L-Tryptophan [cytoplasm] + 0.1379 L-Tyrosine [cytoplasm] + 5.5e-05 Undecaprenyl-diphosphate [cytoplasm] + 0.1441 UTP [cytoplasm] + 0.4232 L-Valine [cytoplasm] + 0.003158 Zinc [cytoplasm] => 50.81 ADP [cytoplasm] + 50.81 H [cytoplasm] + 50.806 Phosphate [cytoplasm] + 0.7739 Diphosphate [cytoplasm]